D-arabinose degradation I (MetaCyc pathway; reactions matched in BKMS-react)

- D-arabinose isomerase (EC 5.3.1.3) [Escherichia coli K-12 fucI]: D-Arabinose = D-ribulose
   note: natural substrates
   ids: KEGG R01577; MetaCyc DARABISOM-RXN; BRENDA BR234
- ribulokinase (EC 2.7.1.16) [Escherichia coli K-12 araB; Bacillus subtilis subsp. subtilis str. 168 araB]; D-ribulokinase (EC 2.7.1.47) [Homo sapiens FGGY; Mus musculus Fggy; Saccharomyces cerevisiae S288C YDR109C; Arabidopsis thaliana XK1]: ATP + D-ribulose = ADP + D-ribulose 5-phosphate
   note: natural substrates
   ids: KEGG R01526; MetaCyc D-RIBULOKIN-RXN; BRENDA BR47781
Gene names in square brackets are Swiss-Prot proteins with that EC number.